MNXR159372: 2-lysophosphatidylethanolamine O-acyl transferase (16:1(9Z)/20:4(5Z,8Z,11Z,14Z))

Reaction: Phosphatidylethanolamine(16:1(9Z)/20:4(5Z,8Z,11Z,14Z)) + CoA = (5Z,8Z,11Z,14Z)-eicosatetraenoyl-CoA + a 1-acyl-sn-glycero-3-phosphoethanolamine (n-C16:1)
Not balanced or not checked.
Compounds:
- Phosphatidylethanolamine(16:1(9Z)/20:4(5Z,8Z,11Z,14Z)) (MNXM1093862; biggM:pe1619Z204n6)
- CoA (MNXM727276; chebi:57287), C21H32N7O16P3S, charge -4, SMILES CC(C)(COP(=O)([O-])OP(=O)([O-])OC[C@H]1O[C@@H](N2C=NC3=C2N=CN=C3N)[C@H](O)[C@@H]1OP(=O)([O-])[O-])[C@@H](O)C(=O)NCCC(=O)NCCS
- (5Z,8Z,11Z,14Z)-eicosatetraenoyl-CoA (MNXM1104493; chebi:57368), C41H62N7O17P3S, charge -4, SMILES CCCCC/C=C\C/C=C\C/C=C\C/C=C\CCCC(=O)SCCNC(=O)CCNC(=O)[C@H](O)C(C)(C)COP(=O)([O-])OP(=O)([O-])OC[C@H]1O[C@@H](N2C=NC3=C2N=CN=C3N)[C@H](O)[C@@H]1OP(=O)([O-])[O-]
- a 1-acyl-sn-glycero-3-phosphoethanolamine (n-C16:1) (MNXM6601; metacycM:CPD0-2151), C21H42NO7P, charge 0, SMILES CCCCCCCCC=CCCCCCC(=O)OC[C@@H](O)COP(=O)([O-])OCC[NH3+]

The same reaction in each source database:
- BiGG LPEAT_HDE_ARA_sn2_c (2-lysophosphatidylethanolamine O-acyl transferase (16:1(9Z)/20:4(5Z,8Z,11Z,14Z))): Coenzyme A + Phosphatidylethanolamine(16:1(9Z)/20:4(5Z,8Z,11Z,14Z)) = C20:4-CoA + 1-Acyl-sn-glycero-3-phosphoethanolamine (n-C16:1)
